Pathway: pyridoxine 5'-phosphate biosynthesis
Organism: Herpetosiphon aurantiacus (strain ATCC 23779 / DSM 785 / 114-95)

Class: Cofactor biosynthesis

Sub-pathway: pyridoxine 5'-phosphate from D-erythrose 4-phosphate
Step 3 of 5: Phosphoserine aminotransferase, gene serC (Haur_1719), UniProt A9B6Q3, EC 2.6.1.52
  O-phospho-L-serine + 2-oxoglutarate = 3-phosphooxypyruvate + L-glutamate [RHEA:14329]
  4-(phosphooxy)-L-threonine + 2-oxoglutarate = (R)-3-hydroxy-2-oxo-4-phosphooxybutanoate + L-glutamate [RHEA:16573]
  Cofactors: pyridoxal 5'-phosphate
  Location: Cytoplasm
  Function: Catalyzes the reversible conversion of 3-phosphohydroxypyruvate to phosphoserine and of 3-hydroxy-2-oxo-4-phosphonooxybutanoate to phosphohydroxythreonine.
  Evidence for the pathway: by sequence model
